ZNF250: innate immunity interactions
Curated in InnateDB. Organism: Homo sapiens.

ZNF250 interacts with LTF (physical association). anti tag coimmunoprecipitation, epithelial cell, embryonic kidney cell line, PMID 26186194
ZNF250 interacts with SPINT1 (physical association). anti tag coimmunoprecipitation, epithelial cell, embryonic kidney cell line, PMID 26186194
ZNF250 interacts with TPM2 (physical association). anti tag coimmunoprecipitation, epithelial cell, embryonic kidney cell line, PMID 26186194